MNXR167531: reaction in the MetaNetX namespace

Reaction: 1-hexadecanoyl-2-(9Z,12Z-octadecadienoyl)-sn-glycero-3-phosphocholine + N-(acetyl)-sphing-4-enine = 1-hexadecanoyl-N-(acetyl)-sphing-4-enine + 2-(9Z,12Z-octadecadienoyl)-sn-glycero-3-phosphocholine
Mass and charge balanced.

The same reaction in each source database:
- Rhea 38811: 1-hexadecanoyl-2-(9Z,12Z-octadecadienoyl)-sn-glycero-3-phosphocholine + N-(acetyl)-sphing-4-enine = 2-(9Z,12Z-octadecadienoyl)-sn-glycero-3-phosphocholine + 1-hexadecanoyl-N-(acetyl)-sphing-4-enine
